SBML model, repository rivm-syso/pbk-demo-models: simple_biliary_excretion

Compartments: blood ; liver ; gut ; feaces 

Species
- amount of chemical in gut: symbol AGut; in gut; initial 0
- amount of chemical in blood: symbol ABlood; in blood; initial 0
- amount of chemical in liver: symbol ALiver; in liver; initial 0
- amount of chemical in feaces: symbol AFeaces; in feaces; initial 0

Reactions
1. _J0: amount of chemical in gut <=> amount of chemical in liver
   rate = QG * Free * AGut / Gut / PCGut
2. _J1: amount of chemical in gut <=> amount of chemical in blood
   rate = QG * Free * AGut / Gut / PCGut
3. _J2: amount of chemical in blood <=> amount of chemical in liver
   rate = QL * Free * ABlood / Blood / Free
4. _J3: amount of chemical in blood <=> amount of chemical in gut
   rate = QG * Free * ABlood / Blood / Free
5. _J4: amount of chemical in liver <=> amount of chemical in blood
   rate = (QL + QG) * Free * ALiver / Liver / PCLiver
6. _J5: amount of chemical in liver <=> amount of chemical in gut
   rate = Kbiliary * Free * ALiver / Liver / PCLiver
7. _J6: amount of chemical in gut <=> amount of chemical in feaces
   rate = Kfeaces * Free * AGut / Gut / PCGut

Rules and equations
- Blood = BW * VBc
- Liver = BW * VLc
- Gut = BW * VGc
- QC = QCc * BW^0.75
- QL = QC * QLc
- QG = QC * QGc
- Kbiliary = Kbiliaryc * BW^0.1
- Kfeaces = KfeacesC * BW^0.001

Parameters
BW (body weight) = 60 10^3 gram; VGc = 0.0171 litre 10^3 gram^-1; VLc = 0.026 litre 10^3 gram^-1; VBc = 0.0428 litre 10^3 gram^-1; QCc = 12.5 litre 3600*second^-1 10^3 gram^-0.75; QGc = 0.181 dimensionless; QLc = 0.25 dimensionless; PCLiver = 2.2 dimensionless; PCGut = 0.05 dimensionless; Free = 0.02 dimensionless; Kbiliaryc = 0.000109 litre 10^3 gram^-1 3600*second^-1; KfeacesC = 2.17e-06 litre 10^3 gram^-1 3600*second^-1